Caption: Main branches of the kynurenine pathway. The enzyme indoleamine 2,3 deoxygenase (IDO), which converts tryptophan to kynurenine is upregulated by pro-inflammatory cytokines. Each box represents a metabolite resulting from the oxidation of tryptophan. The black italicized text shows the enzymes that catalyze select steps in the metabolic pathway. NMDA, N-methyl-d-aspartate.
Paper: Neuropathology of mood disorders: do we see the stigmata of inflammation?. N Mechawar, et al. Transl Psychiatry. 2016 Nov;6(11):e946. PMC5314124, F1
Pathway figure: Main branches of the kynurenine pathway
